Equation: N(7)-methyl-GMP + H2O = N(7)-methylguanosine + phosphate
Left side:
- N(7)-methyl-GMP [7-methylguanosine 5'-phosphate(1−)]: CHEBI:58285; formula C11H15N5O8P, charge -1; SMILES C[n+]1cn([C@@H]2O[C@H](COP(=O)([O-])[O-])[C@@H](O)[C@H]2O)c2nc(N)[nH]c(=O)c21
- H2O [water]: CHEBI:15377; formula H2O, charge 0; SMILES O
Right side:
- N(7)-methylguanosine [7-methylguanosine]: CHEBI:20794; formula C11H16N5O5, charge 1; SMILES C[n+]1cn([C@@H]2O[C@H](CO)[C@@H](O)[C@H]2O)c2nc(N)[nH]c(=O)c21
- phosphate [hydrogenphosphate]: CHEBI:43474; formula HO4P, charge -2; SMILES O=P([O-])([O-])O
Reaction SMILES (left to right): C[N+]1=CN([C@@H]2O[C@H](COP(=O)([O-])[O-])[C@@H](O)[C@H]2O)C2=C1C(=O)NC(N)=N2.[H]O[H]>>C[N+]1=CN([C@@H]2O[C@H](CO)[C@@H](O)[C@H]2O)C2=C1C(=O)NC(N)=N2.O=P([O-])([O-])O
Status: approved, chemically balanced.

Enzymes curated in Swiss-Prot (10 proteins, 6 organisms):
- Drosophila melanogaster (Fruit fly): cN-IIIB (Q9W197; experimental; PMID:23223233, PMID:24603684)
- Homo sapiens (Human): NT5C3B (Q969T7; experimental; PMID:23223233); NT5C3A (Q9H0P0; experimental; PMID:24603684)
- Gallus gallus (Chicken): NT5C3A (Q5ZID6; by similarity); NT5C3B (Q5ZKF6; by similarity)
- Mus musculus (Mouse): Nt5c3b (Q3UFY7; by similarity); Nt5c3a (Q9D020; by similarity)
- Rattus norvegicus (Rat): Nt5c3b (Q6AYP7; by similarity)
- Xenopus laevis (African clawed frog): Nt5c3b-b (Q2TAG6; by similarity); Nt5c3b-a (Q7ZWS2; by similarity)

Literature: PMID:23223233

Enzyme classification: EC 3.1.3.91, 7-methylguanosine nucleotidase
Cross-references: Reactome R-HSA-5694126.2; MetaCyc RXN-14704; KEGG R10546
Rhea entry RHEA:37107.
